TRIM13
Organism: Homo sapiens
Identifier: O60858
Protein name: E3 ubiquitin-protein ligase TRIM13

Regulation collected from pathway and interaction resources:
1. TRIM13 (E3 ubiquitin-protein ligase TRIM13) inhibits TRIM13 [HINT, Lit-BM-17, SIGNOR; PMID 17314412, 21333377, 22829933, 31744379]
2. BIRC6+RPS27A complex activates TRIM13 [SIGNOR; PMID 34199813]
3. BIRC6+UBA52 complex activates TRIM13 [SIGNOR; PMID 34199813]
4. BIRC6+UBB complex activates TRIM13 [SIGNOR; PMID 34199813]
5. BIRC6+UBC complex activates TRIM13 [SIGNOR; PMID 34199813]
6. RPS27A+UBE2A complex activates TRIM13 [SIGNOR; PMID 34199813]
7. RPS27A+UBE2B complex activates TRIM13 [SIGNOR; PMID 34199813]
8. RPS27A+UBE2C complex activates TRIM13 [SIGNOR; PMID 34199813]
9. RPS27A+UBE2D1 complex activates TRIM13 [SIGNOR; PMID 34199813]
10. RPS27A+UBE2D2 complex activates TRIM13 [SIGNOR; PMID 34199813]
11. RPS27A+UBE2D3 complex activates TRIM13 [SIGNOR; PMID 34199813]
12. RPS27A+UBE2D4 complex activates TRIM13 [SIGNOR; PMID 34199813]
13. RPS27A+UBE2E1 complex activates TRIM13 [SIGNOR; PMID 34199813]
14. RPS27A+UBE2E2 complex activates TRIM13 [SIGNOR; PMID 34199813]
15. RPS27A+UBE2E3 complex activates TRIM13 [SIGNOR; PMID 34199813]
16. RPS27A+UBE2G1 complex activates TRIM13 [SIGNOR; PMID 34199813]
17. RPS27A+UBE2G2 complex activates TRIM13 [SIGNOR; PMID 34199813]
18. RPS27A+UBE2H complex activates TRIM13 [SIGNOR; PMID 34199813]
19. RPS27A+UBE2I complex activates TRIM13 [SIGNOR; PMID 34199813]
20. RPS27A+UBE2J1 complex activates TRIM13 [SIGNOR; PMID 34199813]
21. RPS27A+UBE2J2 complex activates TRIM13 [SIGNOR; PMID 34199813]
22. RPS27A+UBE2K complex activates TRIM13 [SIGNOR; PMID 34199813]
23. RPS27A+UBE2L3 complex activates TRIM13 [SIGNOR; PMID 34199813]
24. RPS27A+UBE2L5 complex activates TRIM13 [SIGNOR; PMID 34199813]
25. RPS27A+UBE2L6 complex activates TRIM13 [SIGNOR; PMID 34199813]
26. RPS27A+UBE2M complex activates TRIM13 [SIGNOR; PMID 34199813]
27. RPS27A+UBE2N complex activates TRIM13 [SIGNOR; PMID 34199813]
28. RPS27A+UBE2NL complex activates TRIM13 [SIGNOR; PMID 34199813]
29. RPS27A+UBE2Q1 complex activates TRIM13 [SIGNOR; PMID 34199813]
30. RPS27A+UBE2Q2 complex activates TRIM13 [SIGNOR; PMID 34199813]
31. RPS27A+UBE2R2 complex activates TRIM13 [SIGNOR; PMID 34199813]
32. RPS27A+UBE2S complex activates TRIM13 [SIGNOR; PMID 34199813]
33. RPS27A+UBE2T complex activates TRIM13 [SIGNOR; PMID 34199813]
34. RPS27A+UBE2U complex activates TRIM13 [SIGNOR; PMID 34199813]
35. RPS27A+UBE2V1 complex activates TRIM13 [SIGNOR; PMID 34199813]
36. RPS27A+UBE2V2 complex activates TRIM13 [SIGNOR; PMID 34199813]
37. RPS27A+UBE2W complex activates TRIM13 [SIGNOR; PMID 34199813]
38. RPS27A+UBE2Z complex activates TRIM13 [SIGNOR; PMID 34199813]
39. UBA52+UBE2A complex activates TRIM13 [SIGNOR; PMID 34199813]
40. UBA52+UBE2B complex activates TRIM13 [SIGNOR; PMID 34199813]
41. UBA52+UBE2C complex activates TRIM13 [SIGNOR; PMID 34199813]
42. UBA52+UBE2D1 complex activates TRIM13 [SIGNOR; PMID 34199813]
43. UBA52+UBE2D2 complex activates TRIM13 [SIGNOR; PMID 34199813]
44. UBA52+UBE2D3 complex activates TRIM13 [SIGNOR; PMID 34199813]
45. UBA52+UBE2D4 complex activates TRIM13 [SIGNOR; PMID 34199813]
46. UBA52+UBE2E1 complex activates TRIM13 [SIGNOR; PMID 34199813]
47. UBA52+UBE2E2 complex activates TRIM13 [SIGNOR; PMID 34199813]
48. UBA52+UBE2E3 complex activates TRIM13 [SIGNOR; PMID 34199813]
49. UBA52+UBE2G1 complex activates TRIM13 [SIGNOR; PMID 34199813]
50. UBA52+UBE2G2 complex activates TRIM13 [SIGNOR; PMID 34199813]
51. UBA52+UBE2H complex activates TRIM13 [SIGNOR; PMID 34199813]
52. UBA52+UBE2I complex activates TRIM13 [SIGNOR; PMID 34199813]
53. UBA52+UBE2J1 complex activates TRIM13 [SIGNOR; PMID 34199813]
54. UBA52+UBE2J2 complex activates TRIM13 [SIGNOR; PMID 34199813]
55. UBA52+UBE2K complex activates TRIM13 [SIGNOR; PMID 34199813]
56. UBA52+UBE2L3 complex activates TRIM13 [SIGNOR; PMID 34199813]
57. UBA52+UBE2L5 complex activates TRIM13 [SIGNOR; PMID 34199813]
58. UBA52+UBE2L6 complex activates TRIM13 [SIGNOR; PMID 34199813]
59. UBA52+UBE2M complex activates TRIM13 [SIGNOR; PMID 34199813]
60. UBA52+UBE2N complex activates TRIM13 [SIGNOR; PMID 34199813]
61. UBA52+UBE2NL complex activates TRIM13 [SIGNOR; PMID 34199813]
62. UBA52+UBE2Q1 complex activates TRIM13 [SIGNOR; PMID 34199813]
63. UBA52+UBE2Q2 complex activates TRIM13 [SIGNOR; PMID 34199813]
64. UBA52+UBE2R2 complex activates TRIM13 [SIGNOR; PMID 34199813]
65. UBA52+UBE2S complex activates TRIM13 [SIGNOR; PMID 34199813]
66. UBA52+UBE2T complex activates TRIM13 [SIGNOR; PMID 34199813]
67. UBA52+UBE2U complex activates TRIM13 [SIGNOR; PMID 34199813]
68. UBA52+UBE2V1 complex activates TRIM13 [SIGNOR; PMID 34199813]
69. UBA52+UBE2V2 complex activates TRIM13 [SIGNOR; PMID 34199813]
70. UBA52+UBE2W complex activates TRIM13 [SIGNOR; PMID 34199813]
71. UBA52+UBE2Z complex activates TRIM13 [SIGNOR; PMID 34199813]
72. UBB+UBE2A complex activates TRIM13 [SIGNOR; PMID 34199813]
73. UBB+UBE2B complex activates TRIM13 [SIGNOR; PMID 34199813]
74. UBB+UBE2C complex activates TRIM13 [SIGNOR; PMID 34199813]
75. UBB+UBE2D1 complex activates TRIM13 [SIGNOR; PMID 34199813]
76. UBB+UBE2D2 complex activates TRIM13 [SIGNOR; PMID 34199813]
77. UBB+UBE2D3 complex activates TRIM13 [SIGNOR; PMID 34199813]
78. UBB+UBE2D4 complex activates TRIM13 [SIGNOR; PMID 34199813]
79. UBB+UBE2E1 complex activates TRIM13 [SIGNOR; PMID 34199813]
80. UBB+UBE2E2 complex activates TRIM13 [SIGNOR; PMID 34199813]
81. UBB+UBE2E3 complex activates TRIM13 [SIGNOR; PMID 34199813]
82. UBB+UBE2G1 complex activates TRIM13 [SIGNOR; PMID 34199813]
83. UBB+UBE2G2 complex activates TRIM13 [SIGNOR; PMID 34199813]
84. UBB+UBE2H complex activates TRIM13 [SIGNOR; PMID 34199813]
85. UBB+UBE2I complex activates TRIM13 [SIGNOR; PMID 34199813]
86. UBB+UBE2J1 complex activates TRIM13 [SIGNOR; PMID 34199813]
87. UBB+UBE2J2 complex activates TRIM13 [SIGNOR; PMID 34199813]
88. UBB+UBE2K complex activates TRIM13 [SIGNOR; PMID 34199813]
89. UBB+UBE2L3 complex activates TRIM13 [SIGNOR; PMID 34199813]
90. UBB+UBE2L5 complex activates TRIM13 [SIGNOR; PMID 34199813]
91. UBB+UBE2L6 complex activates TRIM13 [SIGNOR; PMID 34199813]
92. UBB+UBE2M complex activates TRIM13 [SIGNOR; PMID 34199813]
93. UBB+UBE2N complex activates TRIM13 [SIGNOR; PMID 34199813]
94. UBB+UBE2NL complex activates TRIM13 [SIGNOR; PMID 34199813]
95. UBB+UBE2Q1 complex activates TRIM13 [SIGNOR; PMID 34199813]
96. UBB+UBE2Q2 complex activates TRIM13 [SIGNOR; PMID 34199813]
97. UBB+UBE2R2 complex activates TRIM13 [SIGNOR; PMID 34199813]
98. UBB+UBE2S complex activates TRIM13 [SIGNOR; PMID 34199813]
99. UBB+UBE2T complex activates TRIM13 [SIGNOR; PMID 34199813]
100. UBB+UBE2U complex activates TRIM13 [SIGNOR; PMID 34199813]
101. UBB+UBE2V1 complex activates TRIM13 [SIGNOR; PMID 34199813]
102. UBB+UBE2V2 complex activates TRIM13 [SIGNOR; PMID 34199813]
103. UBB+UBE2W complex activates TRIM13 [SIGNOR; PMID 34199813]
104. UBB+UBE2Z complex activates TRIM13 [SIGNOR; PMID 34199813]
105. UBC+UBE2A complex activates TRIM13 [SIGNOR; PMID 34199813]
106. UBC+UBE2B complex activates TRIM13 [SIGNOR; PMID 34199813]
107. UBC+UBE2C complex activates TRIM13 [SIGNOR; PMID 34199813]
108. UBC+UBE2D1 complex activates TRIM13 [SIGNOR; PMID 34199813]
109. UBC+UBE2D2 complex activates TRIM13 [SIGNOR; PMID 34199813]
110. UBC+UBE2D3 complex activates TRIM13 [SIGNOR; PMID 34199813]
111. UBC+UBE2D4 complex activates TRIM13 [SIGNOR; PMID 34199813]
112. UBC+UBE2E1 complex activates TRIM13 [SIGNOR; PMID 34199813]
113. UBC+UBE2E2 complex activates TRIM13 [SIGNOR; PMID 34199813]
114. UBC+UBE2E3 complex activates TRIM13 [SIGNOR; PMID 34199813]
115. UBC+UBE2G1 complex activates TRIM13 [SIGNOR; PMID 34199813]
116. UBC+UBE2G2 complex activates TRIM13 [SIGNOR; PMID 34199813]
117. UBC+UBE2H complex activates TRIM13 [SIGNOR; PMID 34199813]
118. UBC+UBE2I complex activates TRIM13 [SIGNOR; PMID 34199813]
119. UBC+UBE2J1 complex activates TRIM13 [SIGNOR; PMID 34199813]
120. UBC+UBE2J2 complex activates TRIM13 [SIGNOR; PMID 34199813]
121. UBC+UBE2K complex activates TRIM13 [SIGNOR; PMID 34199813]
122. UBC+UBE2L3 complex activates TRIM13 [SIGNOR; PMID 34199813]
123. UBC+UBE2L5 complex activates TRIM13 [SIGNOR; PMID 34199813]
124. UBC+UBE2L6 complex activates TRIM13 [SIGNOR; PMID 34199813]
125. UBC+UBE2M complex activates TRIM13 [SIGNOR; PMID 34199813]
126. UBC+UBE2N complex activates TRIM13 [SIGNOR; PMID 34199813]
127. UBC+UBE2NL complex activates TRIM13 [SIGNOR; PMID 34199813]
128. UBC+UBE2Q1 complex activates TRIM13 [SIGNOR; PMID 34199813]
129. UBC+UBE2Q2 complex activates TRIM13 [SIGNOR; PMID 34199813]
130. UBC+UBE2R2 complex activates TRIM13 [SIGNOR; PMID 34199813]
131. UBC+UBE2S complex activates TRIM13 [SIGNOR; PMID 34199813]
132. UBC+UBE2T complex activates TRIM13 [SIGNOR; PMID 34199813]
133. UBC+UBE2U complex activates TRIM13 [SIGNOR; PMID 34199813]
134. UBC+UBE2V1 complex activates TRIM13 [SIGNOR; PMID 34199813]
135. UBC+UBE2V2 complex activates TRIM13 [SIGNOR; PMID 34199813]
136. UBC+UBE2W complex activates TRIM13 [SIGNOR; PMID 34199813]
137. UBC+UBE2Z complex activates TRIM13 [SIGNOR; PMID 34199813]
138. hsa-miR-466 targets the mRNA of TRIM13 [miRTarBase; PMID 25497012]

Intercellular roles and location: intracellular, transmembrane, transmembrane predicted